MNXR151794: L-galactonolactone dehydrogenase

Reaction: L-galactono-1,4-lactone (MNXM1105119) + 2 Ferricytochrome c (MNXM1108007) = L-ascorbate (MNXM727871) + 2 Ferricytochrome c (MNXM731954)
Not balanced or not checked.
EC numbers: 1.3.2.3 (L-galactonolactone dehydrogenase)

The same reaction in each source database:
- SABIO-RK 1026: 2 Ferricytochrome c + L-Galactono-1,4-lactone = L-Ascorbate + 2 Ferrocytochrome c
- SABIO-RK 12316: 2 Ferricytochrome c + L-Galactono-1,4-lactone = 2 H+ + L-Ascorbate + 2 Ferrocytochrome c
